Fructose Metabolism and Cardiac Metabolic Stress
Fructose Metabolism and Cardiac Metabolic Stress. M. Annandale, et al. Front Pharmacol. 2021;12:695486. PMC8277231, F1

Cardiomyocyte fructose metabolism. Fructose is phosphorylated by fructokinase (FK) to fructose 1-phosphate (F1P), and metabolized to triose phosphates, dihydroxyacetone phosphate (DHAP) and glyceraldehyde (GA). The polyol pathway (black) converts glucose to sorbitol via aldose reductase (AR), and sorbitol to glucose via sorbitol dehydrogenase (SDH). DHAP and GA are converted to glyceraldehyde 3-phosphates (GA3P) and provide substrates for glycolysis to produce acetyl-CoA to enter the mitochondrial TCA cycle. DHAP and TCA cycle-derived citrate contribute to lipid biosynthesis. HKII, hexokinase 2; PFK, phosphofructokinase; TCA, tricarboxylic acid. Created using biorender.com. Adapted from .
